Regulon: MntR regulon
Organism: Corynebacterium diphtheriae NCTC 13129
Source: RegPrecise 3
Regulator type: Transcription factor
Regulation mode: repressor
Size: 7 genes in 2 operons
Method: comparative genomics reconstruction; positions are relative to the first gene's start codon
Biological process: Manganese homeostasis
Effector: Manganese ion, (Mn2+)
Regulator family: DtxR
Regulator locus tag: DIP0619
Regulog: MntR - Corynebacteriaceae

Regulated operons:
Operon nrdI2-nrdF2
  Site: AAGTTCAATGCATTGAACTT at -81 (score 6.7)
  nrdI2 (DIP1923): Ribonucleotide reduction protein NrdI
  nrdF2 (DIP1924): Ribonucleoside-diphosphate reductase, beta subunit
Operon mntA-mntB-mntC-mntD-mntR
  Site: AAATTCAATACGCTGAACAG at -91 (score 5.6)
  mntA (DIP0615): Manganese ABC transporter, substrate-binding protein
  mntB (DIP0616): Manganese ABC transporter, ATP-binding protein
  mntC (DIP0617): Manganese ABC transporter, permease protein 1
  mntD (DIP0618): Manganese ABC transporter, permease protein 2
  mntR (DIP0619): Mn-dependent transcriptional regulator MntR, DtxR family
